Category: Inter membrane space
Organism: Homo sapiens
Source: TopDB, membrane

Members (110):
1. ABCB10, ABCB7, ABCB8, AFG3L2, ATAD1, ATP5MF, ATP5PB, BAK1, BCL2, BCL2L1, BNIP3, CISD1, COA1, COA3, COX4I1, COX6A1, COX6C, COX7A2, COX7B, COX8A, CPT1A, CPT1C, CYB5B, CYC1, DNAJC15, EMD, EXD2, FIS1, GDAP1, GHITM, IMMT, KASH5, KMO, LBR, LEMD3, LETMD1, LTC4S, MAJIN, MAOA, MAOB, MAVS, MCU, MCUR1, MFN2, MFSD10, MIEF1, MRS2, MT-ATP6, MT-CO1, MT-CO2
2. MT-CO3, MT-CYB, MT-ND1, MT-ND2, MT-ND3, MT-ND4, MT-ND4L, MT-ND5, MT-ND6, MTARC1, MUL1, NDUFA1, NDUFA11, NDUFA13, NDUFA4, NDUFB11, NDUFB2, NDUFB6, NDUFB8, NDUFC1, NNT, NRM, OPA1, PGAM5, PHB2, PINK1, RHOT1, RHOT2, RNF185, SCO2, SDHC, SDHD, SIGMAR1, SLC25A31, SLC25A4, SLC25A5, SLC25A6, SMDT1, SNN, SPG7, SUN1, SUN2, SYNE2, SYNE3, SYNE4, SYNJ2BP, TIMM22, TIMM29, TMEM120B, TMPO
3. TOMM22, TOMM40, TOMM7, TOR1AIP1, UCP1, UQCR10, UQCR11, UQCRQ, USP30, VDAC1